CELA3B
Organism: Homo sapiens
Protein name: Chymotrypsin-like elastase family member 3B

Receptors in cell-cell communication lists:
1. CHRM3 (Muscarinic acetylcholine receptor M3): listed by LRdb, OmniPath ligrecextra, Ramilowski 2015, iTALK; putative